Organism: Homo sapiens
Source: CollecTRI2
Regulator class: candidate transcription cofactor
Content: signed links from curated resources and from text mining of abstracts (ExTRI2); counts in brackets are statements of an increase or a decrease

Activated targets (24):
- MIR34B (microRNA 34b): ExTRI2; PMID 23863840
- PNP (purine nucleoside phosphorylase): ExTRI2; PMID 11726520
- TP53BP1 (tumor protein p53 binding protein 1): ExTRI2; PMID 26906421
- MIR27B (microRNA 27b): ExTRI2; PMID 17540974
- ARL2BP (ARF like GTPase 2 binding protein): ExTRI2; PMID 22350759
- MIR96 (microRNA 96): ExTRI2; PMID 30406154
- MYCN (MYCN proto-oncogene, bHLH transcription factor): ExTRI2; PMID 25190313
- MIR26A1 (microRNA 26a-1): ExTRI2; PMID 26587974
- MIR31 (microRNA 31): ExTRI2; PMID 21590768
- MDC1 (mediator of DNA damage checkpoint 1): ExTRI2; PMID 26906421
- CCNB1 (cyclin B1): ExTRI2, GOA (2 up, 0 down); PMID 22053081
- MIR34C (microRNA 34c): ExTRI2; PMID 26126715
- PECAM1 (platelet and endothelial cell adhesion molecule 1): ExTRI2; PMID 23637774
- DICER1 (dicer 1, ribonuclease III): ExTRI2; PMID 30030436, 15558948
- ACTA2 (actin alpha 2, smooth muscle): ExTRI2; PMID 23637774
- IL6ST (interleukin 6 cytokine family signal transducer): ExTRI2; PMID 37100060
- MIR215 (microRNA 215): ExTRI2; PMID 26766590
- AIM2 (absent in melanoma 2): ExTRI2 (2 up, 0 down); PMID 31434287, 32121297
- TAGLN (transgelin): ExTRI2; PMID 23637774
- STC1 (stanniocalcin 1): ExTRI2 (2 up, 0 down); PMID 32859993
- GDE1 (glycerophosphodiester phosphodiesterase 1): ExTRI2; PMID 23974981, 24854622
- CNN1 (calponin 1): ExTRI2; PMID 23637774
- LIN28A (lin-28 RNA binding posttranscriptional regulator A): ExTRI2; PMID 25190313
- IFNB1 (interferon beta 1): ExTRI2; PMID 36916938

Repressed targets (29):
- CCND2 (cyclin D2): ExTRI2; PMID 36778325
- CDKN2B (cyclin dependent kinase inhibitor 2B): ExTRI2; PMID 21794839
- BCL2L11 (BCL2 like 11): ExTRI2; PMID 21816906
- MIR125A (microRNA 125a): ExTRI2; PMID 30840268
- SHMT2 (serine hydroxymethyltransferase 2): ExTRI2; PMID 32142918
- EZH2 (enhancer of zeste 2 polycomb repressive complex 2 subunit): ExTRI2 (0 up, 2 down); PMID 26587974
- EIF4H (eukaryotic translation initiation factor 4H): ExTRI2 (1 up, 1 down); PMID 24786770
- PLAU (plasminogen activator, urokinase): ExTRI2; PMID 21779487
- CDKN2A (cyclin dependent kinase inhibitor 2A): ExTRI2; PMID 21794839
- MMACHC (metabolism of cobalamin associated C): ExTRI2 (0 up, 2 down); PMID 35636712
- COL4A1 (collagen type IV alpha 1 chain): ExTRI2; PMID 24185621
- MIR99B (microRNA 99b): ExTRI2; PMID 30840268
- DGCR8 (DGCR8 microprocessor complex subunit): ExTRI2 (0 up, 2 down); PMID 19135890, 19383765, 20620951
- BRCA1 (BRCA1 DNA repair associated): ExTRI2; PMID 24705161
- PTEN (phosphatase and tensin homolog): ExTRI2; PMID 27133296
- NFIB (nuclear factor I B): ExTRI2; PMID 29765864
- NEUROG2 (neurogenin 2): ExTRI2 (0 up, 2 down); PMID 22706270, 24113842
- SHMT1 (serine hydroxymethyltransferase 1): ExTRI2 (0 up, 2 down); PMID 32142918
- MYL9 (myosin light chain 9): ExTRI2; PMID 35106155
- MIR206 (microRNA 206): ExTRI2; PMID 31507089
- VEGFA (vascular endothelial growth factor A): ExTRI2; PMID 33801773
- FOXO1 (forkhead box O1): ExTRI2; PMID 19574223
- IKBKB (inhibitor of nuclear factor kappa B kinase subunit beta): ExTRI2; PMID 36688311
- THBS1 (thrombospondin 1): ExTRI2 (1 up, 1 down); PMID 17540974, 34576018
- AGO2 (argonaute RISC catalytic component 2): ExTRI2; PMID 23921383
- MIRLET7E (microRNA let-7e): ExTRI2; PMID 30840268
- CCN2 (cellular communication network factor 2): ExTRI2; PMID 24185621
- MIR34A (microRNA 34a): ExTRI2; PMID 20433755
- NEUROD1 (neuronal differentiation 1): ExTRI2; PMID 22706270

Targets with no sign in the literature, given a positive sign by the database's default rules (32):
- MIR200C (microRNA 200c): ExTRI2; PMID 29171334
- LDLR (low density lipoprotein receptor): ExTRI2; PMID 31320936
- TBR1 (T-box brain transcription factor 1): ExTRI2; PMID 28232627
- LIN28B (lin-28 RNA binding posttranscriptional regulator B): ExTRI2; PMID 24120475
- MIR10A (microRNA 10a): ExTRI2; PMID 21991333
- DDX6 (DEAD-box helicase 6): ExTRI2; PMID 36322827
- CD58 (CD58 molecule): ExTRI2; PMID 30730892
- FUS (FUS DNA/RNA binding protein): ExTRI2; PMID 37791873
- ADAR (adenosine deaminase RNA specific): ExTRI2; PMID 30652130
- MIR130B (microRNA 130b): ExTRI2; PMID 37678604
- MIR30A (microRNA 30a): ExTRI2; PMID 24854622
- MIR144 (microRNA 144): ExTRI2; PMID 32951513
- NR2E3 (nuclear receptor subfamily 2 group E member 3): ExTRI2; PMID 16563345
- SCARNA9 (small Cajal body-specific RNA 9): ExTRI2; PMID 30177550
- MIR193A (microRNA 193a): ExTRI2; PMID 29521232
- ULBP1 (UL16 binding protein 1): ExTRI2; PMID 21406206
- EIF2AK2 (eukaryotic translation initiation factor 2 alpha kinase 2): ExTRI2; PMID 28844332
- SFTPA1 (surfactant protein A1): ExTRI2; PMID 25058539
- MIR17HG (miR-17-92a-1 cluster host gene): ExTRI2; PMID 17384677
- COPA (coat protein complex I subunit alpha): ExTRI2; PMID 7534906
- CCND1 (cyclin D1): ExTRI2; PMID 18701644
- HOXB4 (homeobox B4): ExTRI2; PMID 21991333
- MIR10B (microRNA 10b): ExTRI2; PMID 21991333
- HMGA2 (high mobility group AT-hook 2): ExTRI2; PMID 24120475, 28522832
- MEF2C (myocyte enhancer factor 2C): ExTRI2; PMID 33370579
- SBDS (SBDS ribosome maturation factor): ExTRI2; PMID 22371183
- MIR4443 (microRNA 4443): ExTRI2; PMID 32069948
- MICA (MHC class I polypeptide-related sequence A): ExTRI2; PMID 23349691
- RALY (RALY heterogeneous nuclear ribonucleoprotein): ExTRI2; PMID 21062161
- TP53 (tumor protein p53): ExTRI2; PMID 17515198
- HOXD4 (homeobox D4): ExTRI2; PMID 21991333
- MDM2 (MDM2 proto-oncogene): ExTRI2; PMID 33801773

Regulator: DROSHA (drosha ribonuclease III)
